GDP-4-oxo-L-rhamnose (cpd03171) in ModelSEED biochemistry

formula C16H21N5O15P2, charge -2, mass 585.0; SMILES C[C@@H]1O[C@H](OP(=O)([O-])OP(=O)([O-])OC[C@H]2O[C@@H](n3cnc4c(=O)[nH]c(=N)[nH]c43)[C@H](O)[C@@H]2O)[C@H](O)[C@H](O)C1=O; InChIKey PNHLMHWWFOPQLK-CCAKUQLUSA-L

Synonyms: GDP-4-dehydro-6-deoxy-L-mannose; GDP-4-oxo-6-deoxy-L-mannose

KEGG C05344

Formed in:
- NADP + GDP-L-rhamnose <=> NADPH + H+ + GDP-4-oxo-L-rhamnose (rxn03269, EC 1.1.1.133)
Consumed in:
- GDP-4-oxo-L-rhamnose => dTDP-4-oxo-6-deoxy-D-glucose (rxn02001, EC 5.1.3.13)